S-adenosyl-L-methionine biosynthesis in Prochlorococcus marinus (strain SARG / CCMP1375 / SS120)

Class: Amino-acid biosynthesis

Sub-pathway: S-adenosyl-L-methionine from L-methionine
Step 1 of 1: S-adenosylmethionine synthase, gene metK (Pro_0349), UniProt Q7VDM7, EC 2.5.1.6
  L-methionine + ATP + H2O = S-adenosyl-L-methionine + phosphate + diphosphate [RHEA:21080]
  Cofactors: Mg(2+), K(+)
  Location: Cytoplasm
  Evidence for the pathway: by sequence model
